Schematic model of cyclin E-associated kinase activity as an integrative convergence point for the regulation of G1/S transition by the “classic” pRb/E2F and the “parallel” Myc-dependent pathways in mammalian cells (thick arrows)
Involvement of Myc Activity in a G1/S-Promoting Mechanism Parallel to the pRb/E2F Pathway. Eric Santoni-Rugiu, et al. Mol Cell Biol. 2000 May;20(10):3497-3509. PMC85642, F8

Schematic model of cyclin E-associated kinase activity as an integrative convergence point for the regulation of G1/S transition by the “classic” pRb/E2F and the “parallel” Myc-dependent pathways in mammalian cells (thick arrows). Mitogenic signals lead to inactivation of pRb and release of E2F and to activation of Myc. The resulting transcriptional activities may independently contribute to cyclin E and Cdc25A expression, thereby inducing cyclin E-CDK2 activity, which stimulates DNA synthesis (see text for details). This model appears to be part of a more complex setting in which E2F may further control the S phase by inducing other downstream targets involved in DNA replication (Cdc6, MCM1 to MCM7, cyclin A, etc.), whereas Myc may control cyclin E-CDK2 activity also indirectly through functional inactivation of CKIs (thin arrows). The role played by Myc downstream targets other than cyclin E and Cdc25A in S-phase induction remains to be defined (dotted arrow). Also, the possibility that E2F and Myc stimulate each other's expression and activity cannot be ruled out.

Automatic matches of the figure's words to Homo sapiens gene names (unchecked): MYC, CDC25A, CDK2
